Candidate Homo sapiens genes, from OCR of the figure and alias matching: EGF, CD27, IL17A, IH, LTA, BAG2, CD40, TRADD, ECSIT, MOK, MTOR, STAT3, APC, AHSG, CRP, CS, HRG

Caption: Pathway analysis of commonly dysregulated genes. (A) Overlapping canonical pathways map with annotated P-values representing shared biology among the 25 commonly up-regulated mRNAs/proteins, as determined through IPA. Connected canonical pathways share one or more genes in common. The brighter the red of the node, the more significant the canonical pathway in the gene set. The yellow star highlights the overlapping pathway between 25 commonly up-regulated gene set enriched pathways and 10 commonly down-regulated gene set enriched pathways. (B) Overlapping canonical pathways map with annotated P-values representing shared biology among the 10 commonly down-regulated mRNAs/proteins by IPA. (C) Details of Acute Phase Response Signaling pathways. Eight commonly up-regulated mRNAs were highlighted with yellow stars and two down-regulated mRNAs with green stars.
Paper: Integrated analysis of mRNA and protein expression profiling in tubal endometriosis. Hang Qi, et al. Reproduction. 2020 May;159(5):601-614. PMC7159149, F6
Pathway figure: Commonly dysregulated genes
